Dextran Sulfate (part 1 of 16)
Mus musculus, Comparative Toxicogenomics Database, MeSH D016264

Dextran Sulfate results in decreased expression of protein:
- Abraxas2, Aip, Akap12, Ap3m1, Apoe, Apol10a, Arfgap2, Arl3, Atp5mf, Atp6v0c, Atp6v1f, Bpnt2, C3, Ca1, Cd68, Cd74, Cds2, Chga, Chp1, Colgalt1, Copz1, Cox17, Cox7a2, Cpne1, Ctsc, Cygb, Dapk3, Dctn3, Dhdh, Dnajb4, Dock1, Ermp1, Ero1a, Fabp5, Timcc, Fga, Fuca1, Galnt3, Gbp4, Gbp7, Gda, Gng12, Gyg1, H2-Aa, H6pd, Hcls1, Hp, Ifi47, Igfbp7, Igtp, Iigp1, Il1rn, Irgm2, Itih4, Kdm1a, Lamp2, Lamtor2, Lgmn, Lrpap1, Lsm3, Lsm4, Lypd8l, Macf1, Memo1, Mgat4c, Mob4, Mrpl22, Msrb3, Myl4, Mzb1, mt-Nd4, Ngp, Nxn, Otc, Palm, Pdlim4, Pea15a, Pfdn2, Pgrmc1, Plcg2, Plekho2, Ppic, Prkaa2, Prpf4, Rab32, Rab4b, Rbpms, Rcn3, Rgs10, Rnasel, Rps21, S100a4, S100a9, Sgcd, Sirt2, Slc67a1, Slc25a13, Slc30a7, Smpdl3a, Snrpf, Snrpg, Stat1, Tap1, Tmsb10, Tomm5, Uba7, Ube2d3, Upp1, Vps26c, Xdh, Zbp1, Zfp422, Zg16 (PMID 35362542)
- Actr2, Actr3, Ahsp, Ak1, Akr1b1, Aldoa, Alox12, Arf3, Arhgap1, Arhgdia, Arhgdib, Arpc2, Arpc3, Arpc4, Atic, Bin2, Calm2, Calr, Cap1, Capzb, Cavin2, Cbr1, Cfl1, Ckb, Ckm, Clic1, Cmpk1, Cnn2, Coro1a, Coro1c, Cotl1, Crisp1, Eef1g, Ehd1, Ehd4, Eif5a, Eno1, Fermt3, Gpi1, Hspa8, Ilk, Kalrn, Krt16, L1cam, Lasp1, Layn, Ldha, Lims1, Ltf, Manf, Mapre1, Mdh1, Mpig6b, Myh9, Myl6, Myl9, Nme1, Nme2, P4hb, Parvb, Pdia3, Pfn1, Pgam1, Pgam2, Pgk1, Pgls, Pgm2, Pls1, Ppia, Prdx1, Ptgds, Ptges3, Ptprm, Pygb, Pygl, Rab11b, Rab27b, Rap1b, Rida, Rsu1, Serpinb1a, Sh3bgrl, Sh3bgrl3, Spp1, Sptbn1, Stip1, Tagln2, Tmsb4x, Tpi1, Tpm2, Tpm3, Tpm4, Tpt1, Tuba1a, Tuba4a, Tubb1, Uba1, Vcl, Wdr1, Ywhae, Ywhah, Ywhaz (PMID 35999755)
- Abcf2, Abi1, Acsm3, Actl6a, Ap1s1, Apoa4, B3gnt7, Banf1, Btf3l4, Ca4, Capn13, Ccdc158, Cdhr2, Cherp, Chmp2a, Cog1, Col4a2, Col6a1, Col6a2, Col6a4, Ctps1, Ctss, Dbt, Ecpas, Emc2, Eno3, Fau, Fbn1, Fdx1, Gls, Gstm3, Guk1, Hadh, Il2, Insl5, Kras, Larp1, Mavs, Mtpn, Myo1b, Ndrg2, Nln, Nudt16, Pawr, Pcnp, Pdcd4, Pde2a, Pkp2, Pla2g4c, Pnpt1, Postn, Ppih, Ppp1r1b, Prrc1, Rab1b, Rab27a, Rdx, Rps15, Rps15a, Rras2, S100a11, Sarnp, Scamp1, Sec62, Sf3a2, Shmt1, Siae, Slc1a5, Snx9, Sub1, Suox, Tbc1d15, Tmem109, Tsnax, Ubqln1, Zc3h18 (PMID 32272095)
- Abcb11, Abcc2, Abcc3, Abcc4, Slc10a1 (PMID 27580383)
- Cdh1, Cldn3, Il4, Tjp1 (PMID 32711312)
- Cyp27b1, Cyp2r1, Vdr (PMID 38588969)
- Mki67, Muc2, Pcna (PMID 38648921)
- Arg1, Mrc1 (PMID 38164749)
- Fshb, Lhb (PMID 28421826)
- Gpx4, Nqo1 (PMID 36135333)
- Nfe2l2, Ocln (PMID 23261717)
- Slc16a1, Slco2b1 (PMID 38844255)
- Bcl2 (PMID 37209277)
- Casp8 (PMID 29496522)
- Cdx2 (PMID 38663798)
- Cldn1 (PMID 27920472)
- Cyp1a1 (PMID 29680209)
- Hmox1 (PMID 30142311)
- Il10 (PMID 20132809)
- Napepld (PMID 30611738)
- Nfkbia (PMID 38583725)
- Oga (PMID 38437956)
- Sirt1 (PMID 19940103)
- Sod2 (PMID 39855309)
- Sqstm1 (PMID 31926917)
- Tgfb1 (PMID 26074695)
- Tollip (PMID 36543318)
- Tsc2 (PMID 31676321)

Dextran Sulfate results in increased expression of mRNA:
- Adm, Akr1b1, Angptl4, Arl3, Arl9, Atp6v1f, Bcl7c, Bspry, Ccdc12, Ccdc124, Ccdc13, Ccdc88b, Ccdc9, Cfap184, Cchcr1, Ccl27a, Ccl6, Ccl9, Ccsap, Cd163, Cdk11b, Cebpd, Cep131, Cfap45, Cfh, Chaf1a, Chmp4b, Clec10a, Col16a1, Col22a1, Cox5b, Cracd, Depp1, Dhrsx, Dmwd, Drap1, Dusp1, Edf1, Efhd2, Egln2, Ehmt2, Eif5b, Errfi1, Ewsr1, Fam229a, Fam50b, Fam98b, Fbxo2, Fos, Frat2, Fus, Galm, Gar1, Drc4, Gfy, Ggnbp1, Gnl1, Gp1bb, Gtf2f1, H1f10, Hba-a1, Hbb-b1, Hbb-b2, Hbb-bs, Hbb-bt, Hdgfl2, Hirip3, Hnrnpa0, Hook2, Hsd11b1, Ifi205, Ino80b, Iqank1, Drc10, Josd2, Kash5, Klc3, Leng1, Lmnb2, Lrrc61, Lsm4, Maff, Mbd3, Mesp1, Mns1, Morn2, Mrpl20, Mt1, Mt2, N4bp3, Ndufaf3, Nfkbil1, Nudc, Nupr2, Pabpn1, Pdap1, Pdzk1ip1, Pfn3, Pgp, Ppp1cc, Prm3, Prpf38b, R3hcc1, Rcbtb2, Rpl39l, Rpl41, Rps14, Rps29, Rrbp1, Rrp1, Rsph1, Safb, Safb2, Sap30, Sart1, Scgb3a1, Slc25a28, Srsf4, Stra8, Taf15, Tbcc, Tchp, Tmem191, Tmem252, Tomm7, Tpi1, Ift54, Trim41, Trir, Tsks, Upf3a, Uqcrq, Vegfa, Ybx2, Zfp821, Znrf4 (PMID 35093514)
- Arhgdib, Bank1, Cd177, Cd180, Cd19, Cd52, Cd53, Cd72, Cd74, Cd79a, Cd79b, Ceacam12, Chrdl2, CLCA4, Cr2, Cxcl13, Cxcl9, Cybb, Derl3, Dhrs9, Duoxa2, Gpnmb, H2-Aa, H2-Ab1, H2-DMa, H2-DMb2, H2-Eb1, H2-Eb2, H2-Ob, Ido1, Igtp, Iigp1, Ikzf3, Il1a, Il2rg, Khdc1a, Laptm5, Lcn2, Lrg1, Ly86, Lyz2, Mcpt1, Mcpt2, Mfsd2a, Mpeg1, Ms4a1, Myl7, mt-Nd6, Nlrc5, Or2v1, Pla2g2a, Psmb8, Ptprc, Ifi209, Reg3b, Reg3g, Retnlb, Saa3, Serpina3f, Serpina3n, Snord118, Sprr1a, Tap1, Tgtp1, Wfdc17, Wfdc18, Zbp1 (PMID 23894361)
- Ccl11, Csf3, Cxcl2, Hspb1, Ier3, Il1r1, Lox, Spp1, Timp1 (PMID 32033881)
- Ccl2, Ccl3, Ccl7, Ccl8, Cxcl1, Cxcl5 (PMID 19645018)
- Csf2, Il1b, Il6, Nos2, Ptgs2 (PMID 15652231)
- Casp1, Il18, Nlrp3, Pycard (PMID 30270565)
- Hif1a, Hsp90aa1, Jak2, Stat3 (PMID 33486267)
- Icam1, Itgal, Nfkbia, Vcam1 (PMID 21724996)
- Ifng, Mif, Mmp13, Tnf (PMID 12105854)
- Ar, Il22, Slc38a2 (PMID 27920257)
- Il17a, Rorc, Tbx21 (PMID 31737179)
- Mmp10, S100a8, Tnfrsf1b (PMID 20824662)
- Mmp2, Mmp3, Mmp9 (PMID 19285099)
- Atg5, Atg7 (PMID 31676321)
- Foxp3, Tff3 (PMID 31807802)
- Adam17 (PMID 24548422)
- Cd86 (PMID 38164749)
- Cldn2 (PMID 29680209)
- Fgfr4 (PMID 27580383)
- Foxo1 (PMID 35670535)
- Il10 (PMID 21359540)
- Il12b (PMID 33130971)
- Il2 (PMID 25472953)
- Il33 (PMID 38583725)
- Lta (PMID 20079348)
- Myd88 (PMID 32711312)
- Nox4 (PMID 36281492)
- Sgms2 (PMID 25035112)
- Trpm8 (PMID 23596210)
- Tyrobp (PMID 37263316)

Dextran Sulfate results in increased expression of protein:
- Aarsd1, Acap2, Acp6, Acsm3, Acss2, Adam10, Akap8, Aldoc, Ampd3, Ano10, Appl2, Arpc5, Atp6v0d1, B3gnt7, Banf1, Brk1, Cask, Chordc1, Cisd1, Clpp, Col6a1, Col6a2, Col6a3, Coq6, Csnk1a1, Cth, Ddx23, Dhodh, Diaph1, Ecpas, Eif2b5, Eno2, F11r, Fam234a, Fblim1, Fbn1, Fdx1, Galk1, Galnt1, Gdpd1, Ggh, Gipc2, Glrx5, Gmpr, Gnao1, Golga3, Golga4, Gpx2, Gstk1, Gstm3, Guk1, H1f1, Hint2, Hmgb3, Hnrnpul1, Igf2r, Ik, Luc7l3, Man1a, Mapk13, Mecr, Micu2, Mien1, Mpst, Mvd, Myd88, Nagk, Napg, mt-Nd1, Nipsnap1, Nme1, Nup133, Nup93, Parp9, Pck1, Pdcd4, Pds5a, Pfdn6, Pla2g4c, Polr2h, Ppih, Ppp1r1b, Ppp2r5d, Prkg1, Prorsd1, Rab1b, Ranbp3, Rbm47, Rer1, Rexo2, Rps15, Sf1, Shmt1, Skic3, Slc12a2, Slc35a1, Slc4a7, Smad4, Smarcb1, Smarce1, Smpd3, Spink1, Srrm2, Srsf11, St3gal6, Sun1, Susd2, Syne2, Syvn1, Tbl2, Tgm3, Cdc50b, Tsfm, Txndc9, Ublcp1, Ubtf, Urod, Wasl, Wdr5, Xpnpep1, Zmpste24 (PMID 35362542)
- Acaca, Ada, Aldh7a1, Apoe, C4b, Ca3, Cfh, Col14a1, Ctsd, CXCL8, Dcn, Dnajc10, Dpep1, Enpep, Fabp4, Fermt3, Fhl3, Flot2, Gbp9, Glb1, Grem1, H2bc27, Ifi205, Ifitm3, Iigp1, Irag1, Irgm2, Itgb2, Itih1, Itih4, Kpna1, Myl4, Ngp, Npl, Nup205, Ppp1r14a, S100a4, S100a9, Srp9, Tcaf2, Tgtp1, Thy1, Tmt1b, Traf6, Tubb6, Uap1l1 (PMID 32272095)
- Fosl1, Mcm3, Phex, Pik3r5, Prl2c3, Slc2a1, Tfrc, Vegfa (PMID 20025956)
- Apcs, Cfd, Fgl1, Guca2b, Serpina1e (PMID 35999755)
- Ctnnb1, Nos2, Ptgs2, Trp53 (PMID 16049979)
- Casp1, Nlrp3, Pycard (PMID 30270565)
- Cdh2, Cldn1, Vim (PMID 36543318)
- Cdx2, Cldn2, Hnf1a (PMID 29680209)
- Cxcl15, Cyba, Cybb (PMID 20637373)
- Hif1a, Mtor, Stat3 (PMID 26074695)
- Ifng, Il6, Tnf (PMID 19940103)
- Mlkl, Ripk1, Ripk3 (PMID 29496522)
- Aoc1, Il2 (PMID 32711312)
- Cnr1, Cnr2 (PMID 27920472)
- Cxcl1, Cxcl2 (PMID 21724996)
- Il17a, Il23a (PMID 24384223)
- Mmp2, Mmp9 (PMID 19285099)
- Ptgds, Tbxas1 (PMID 30489199)
- Trem2, Tyrobp (PMID 37263316)
- Adgre1 (PMID 38583725)
- Bax (PMID 37209277)
- Becn1 (PMID 31926917)
- Cd86 (PMID 38164749)
- Csf2 (PMID 31442584)
- Cyp24a1 (PMID 38588969)
- Edn2 (PMID 16216902)
- Foxo1 (PMID 35670535)
- Hk1 (PMID 37001609)
- Hp (PMID 31807802)
- Il10 (PMID 26973525)
- Il18 (PMID 25448682)
- Il1a (PMID 29672155)
- Il1b (PMID 15652231)
- Lcn2 (PMID 36539404)
- Mpo (PMID 11766996)
- Nox4 (PMID 36281492)
- Ogt (PMID 38437956)
- Pparg (PMID 23261717)
- Ptges (PMID 20132809)
- Rela (PMID 30142311)
- Sqstm1 (PMID 38648921)
- Suv39h1 (PMID 31676321)
- Tlr4 (PMID 21359540)
- Tnfsf8 (PMID 21068411)
- Tph1 (PMID 30611738)

Dextran Sulfate results in decreased expression of mRNA:
- Abcb1a, Adcy7, Agt, Ahnak, Aldh1a7, Aldoc, Apln, Arsb, Ass1, Birc6, C1qtnf6, Cd209f, Cd34, Cd74, Cd81, Ces1d, Col1a1, Col1a2, Col3a1, Col6a1, Col6a2, Ctsc, Cxcl12, Cyp11a1, Cyp17a1, Cyp26b1, Dhcr24, Dmrta1, Emp2, Eng, Ephx1, Fads1, Fads2, Fbln5, Fdxr, Fhl2, Fxyd1, Glb1l2, Gli1, Gpt2, Gpx6, Gstm1, Gstm2, Hsd17b3, Hsd3b1, Htra1, Idh1, Itih5, Jchain, Kit, Klk1b27, Lamc3, Lhcgr, Ltbp4, Ly6d, Ly6e, Mfsd2a, Mme, Msmo1, Nfat5, Niban1, Nrk, Oxtr, Pank1, Pcdhgb1, Pcolce, Pcp4l1, Pkdcc, Pld3, Pltp, Plxna1, Plxnc1, Plxnd1, Pnp2, Podxl, Pon3, Ppp1ccb, Prlr, Ptn, Ptprv, Rarres1, Rbm12b2, Rhbg, Rnf213, Sardh, Sc5d, Scd1, Scd2, Slc38a1, Slco1a4, Srgap3, Star, Sult1e1, Svil, Tcaf1, Thbd, Tkt, Tmem164, Trank1, Trib2, Ugt1a6a, Ugt1a6b, Ugt1a7c (PMID 35093514)
- Abcb11, Abcc2, Abcc3, Abcc4, Cyp7a1, Slc10a1 (PMID 27580383)
- Abcg2, Hnf4a, Slc16a1, Slco2b1 (PMID 38844255)
- Arg1, Mrc1 (PMID 38164749)
- Cdh1, Cldn3 (PMID 32711312)
- Cldn1, Il10 (PMID 35894244)
- Gpx4, Nqo1 (PMID 36135333)
- Myo5b, Ptprh (PMID 37385329)
- Ocln, Tjp1 (PMID 27995407)
- Sirt1, Timp3 (PMID 24548422)
- Smpd2, Smpd4 (PMID 25035112)
- Ccl6 (PMID 19645018)
- Cyp1a1 (PMID 29680209)
- Esr1 (PMID 30270565)
- Hmox1 (PMID 30142311)
- Il22ra2 (PMID 27920257)
- Il4 (PMID 12105854)
- Muc2 (PMID 36539404)
- Nfe2l2 (PMID 31737179)
- Tst (PMID 19647029)

Dextran Sulfate results in increased phosphorylation of protein:
- Mapk11, Mapk12, Mapk13, Mapk14, Mapk8 (PMID 39855309)
- Eif2ak2, Ikbke (PMID 27920257)
- Mapk1, Mapk3 (PMID 35889507)
- Rps6, Rps6kb1 (PMID 31676321)
- Stat1, Stat3 (PMID 31737179)
- Jak2 (PMID 32272095)
- Map3k7 (PMID 38583725)
- Mtor (PMID 38648921)
- Nfkbia (PMID 19940103)
- Pla2g4a (PMID 30142311)
- Rela (PMID 24038091)

Dextran Sulfate results in increased activity of protein:
- Alpl, Cat, Got1 (PMID 30489199)
- Ikbkb, Mapk1, Mapk3 (PMID 20155626)
- Casp3, Nfat5 (PMID 27920257)
- Ldhc (PMID 28421826)
- Mpo (PMID 20637373)
- Nos2 (PMID 33130971)
- Rela (PMID 21724996)

Dextran Sulfate results in increased secretion of protein:
- Ccl11, Ccl2, Cxcl1, Ifng, Tnf (PMID 21858153)
- Il18, Il1b (PMID 30270565)
- Il6 (PMID 30972795)
- Mpo (PMID 30102254)

Dextran Sulfate results in decreased activity of protein:
- Gpt, Gsr, Lct (PMID 30489199)
- Ache, Bche (PMID 31226429)
- Cat (PMID 27125760)
- Gpx4 (PMID 36135333)

Dextran Sulfate results in increased cleavage of protein:
- Casp3, Parp1 (PMID 21989142)
- Gsdmd, Il1b (PMID 37001609)

Dextran Sulfate results in decreased phosphorylation of protein:
- Mtor, Rps6kb1 (PMID 27611972)
- Prkaa1, Ulk1 (PMID 38648921)

Dextran Sulfate results in increased expression of protein modified form:
- Chuk, Ikbkb, Rela (PMID 25472953)

Dextran Sulfate affects the expression of protein:
- Il6, Tnf (PMID 30844440)
- Trpv1 (PMID 18687398)

Dextran Sulfate affects the localization of protein:
- Nfkb1, Rela (PMID 23261679)
- Pparg (PMID 33130971)

Dextran Sulfate affects the susceptibility to protein:
- Cd14 (PMID 28411859)

Dextran Sulfate results in increased methylation of gene:
- Foxp3 (PMID 21858153)

Dextran Sulfate results in decreased localization of protein:
- Pparg (PMID 39855309)

Dextran Sulfate results in increased localization of protein:
- Rela (PMID 39855309)

Dextran Sulfate results in increased expression of mRNA alternative form:
- Rorc (PMID 31807802)

Interactions in context:
- evodiamine inhibits the reaction [Dextran Sulfate results in increased expression of AARSD1 protein] (PMID 35362542)
- [titanium dioxide co-treated with Azoxymethane co-treated with Dextran Sulfate] results in increased expression of ABAT mRNA (PMID 29950665)
- [titanium dioxide co-treated with Azoxymethane co-treated with Dextran Sulfate] results in decreased expression of ABCA1 mRNA (PMID 29950665)
- [titanium dioxide co-treated with Azoxymethane co-treated with Dextran Sulfate] results in decreased expression of ABCA17 mRNA (PMID 29950665)
- ABCB1A gene mutant form results in increased susceptibility to Dextran Sulfate (PMID 30102254)
- ABCB1A protein affects the susceptibility to [Dextran Sulfate co-treated with 2-amino-1-methyl-6-phenylimidazo(4,5-b)pyridine] (PMID 30701287)
- [titanium dioxide co-treated with Azoxymethane co-treated with Dextran Sulfate] results in increased expression of ABCB1A mRNA (PMID 29950665)
- ABCB1B protein affects the susceptibility to [Dextran Sulfate co-treated with 2-amino-1-methyl-6-phenylimidazo(4,5-b)pyridine] (PMID 30701287)
- [titanium dioxide co-treated with Azoxymethane co-treated with Dextran Sulfate] results in increased expression of ABCB1B mRNA (PMID 29950665)
- [titanium dioxide co-treated with Azoxymethane co-treated with Dextran Sulfate] results in increased expression of ABCB4 mRNA (PMID 29950665)
- [titanium dioxide co-treated with Azoxymethane co-treated with Dextran Sulfate] results in increased expression of ABCB6 mRNA (PMID 29950665)
- [titanium dioxide co-treated with Azoxymethane co-treated with Dextran Sulfate] results in increased expression of ABCC10 mRNA (PMID 29950665)
- ABCC2 protein affects the susceptibility to Dextran Sulfate (PMID 30701287)
- ABCC2 protein affects the susceptibility to [Dextran Sulfate co-treated with 2-amino-1-methyl-6-phenylimidazo(4,5-b)pyridine] (PMID 30701287)
- ABCC3 protein affects the susceptibility to Dextran Sulfate (PMID 30701287)
- ABCC3 protein affects the susceptibility to [Dextran Sulfate co-treated with 2-amino-1-methyl-6-phenylimidazo(4,5-b)pyridine] (PMID 30701287)
- [titanium dioxide co-treated with Azoxymethane co-treated with Dextran Sulfate] results in increased expression of ABCC3 mRNA (PMID 29950665)
- [Benzo(a)pyrene co-treated with Dextran Sulfate] results in increased expression of ABCC4 mRNA (PMID 26271895)
- [titanium dioxide co-treated with Azoxymethane co-treated with Dextran Sulfate] results in decreased expression of ABCC4 mRNA (PMID 29950665)
- [titanium dioxide co-treated with Azoxymethane co-treated with Dextran Sulfate] results in increased expression of ABCC5 mRNA (PMID 29950665)
- [titanium dioxide co-treated with Azoxymethane co-treated with Dextran Sulfate] results in increased expression of ABCC6 mRNA (PMID 29950665)
- [titanium dioxide co-treated with Azoxymethane co-treated with Dextran Sulfate] results in decreased expression of ABCC9 mRNA (PMID 29950665)
- Erianin inhibits the reaction [Dextran Sulfate results in decreased expression of ABCF2 protein] (PMID 32272095)
- [titanium dioxide co-treated with Azoxymethane co-treated with Dextran Sulfate] results in decreased expression of ABCG1 mRNA (PMID 29950665)
- ABCG2 protein affects the susceptibility to Dextran Sulfate (PMID 30701287)
- ABCG2 protein affects the susceptibility to [Dextran Sulfate co-treated with 2-amino-1-methyl-6-phenylimidazo(4,5-b)pyridine] (PMID 30701287)
- [titanium dioxide co-treated with Azoxymethane co-treated with Dextran Sulfate] results in increased expression of ABCG2 mRNA (PMID 29950665)
- Erianin inhibits the reaction [Dextran Sulfate results in decreased expression of ABI1 protein] (PMID 32272095)
- evodiamine inhibits the reaction [Dextran Sulfate results in decreased expression of ABRAXAS2 protein] (PMID 35362542)
- ABTB1 protein affects the susceptibility to Dextran Sulfate (PMID 38866194)
- [ABTB1 protein affects the susceptibility to Dextran Sulfate] which affects the expression of IL1B protein (PMID 38866194)
- [titanium dioxide co-treated with Azoxymethane co-treated with Dextran Sulfate] results in increased expression of ACAA1A mRNA (PMID 29950665)
- [titanium dioxide co-treated with Azoxymethane co-treated with Dextran Sulfate] results in increased expression of ACAA1B mRNA (PMID 29950665)
- [titanium dioxide co-treated with Azoxymethane co-treated with Dextran Sulfate] results in increased expression of ACAA2 mRNA (PMID 29950665)
- Erianin inhibits the reaction [Dextran Sulfate results in increased expression of ACACA protein] (PMID 32272095)
- [titanium dioxide co-treated with Azoxymethane co-treated with Dextran Sulfate] results in increased expression of ACADS mRNA (PMID 29950665)
- [titanium dioxide co-treated with Azoxymethane co-treated with Dextran Sulfate] results in increased expression of ACADSB mRNA (PMID 29950665)
- evodiamine inhibits the reaction [Dextran Sulfate results in increased expression of ACAP2 protein] (PMID 35362542)
- [titanium dioxide co-treated with Azoxymethane co-treated with Dextran Sulfate] results in decreased expression of ACE mRNA (PMID 29950665)
- [Chlorpyrifos co-treated with Dextran Sulfate] results in decreased activity of ACHE protein (PMID 31226429, 31807802)
- [titanium dioxide co-treated with Azoxymethane co-treated with Dextran Sulfate] results in decreased expression of ACHE mRNA (PMID 29950665)
- [titanium dioxide co-treated with Azoxymethane co-treated with Dextran Sulfate] results in decreased expression of ACKR1 mRNA (PMID 29950665)
- [titanium dioxide co-treated with Azoxymethane co-treated with Dextran Sulfate] results in decreased expression of ACKR2 mRNA (PMID 29950665)
- [titanium dioxide co-treated with Azoxymethane co-treated with Dextran Sulfate] results in decreased expression of ACKR3 mRNA (PMID 29950665)
- [titanium dioxide co-treated with Azoxymethane co-treated with Dextran Sulfate] results in increased expression of ACKR4 mRNA (PMID 29950665)
- evodiamine inhibits the reaction [Dextran Sulfate results in increased expression of ACP6 protein] (PMID 35362542)
- [titanium dioxide co-treated with Azoxymethane co-treated with Dextran Sulfate] results in increased expression of ACSBG2 mRNA (PMID 29950665)
- [titanium dioxide co-treated with Azoxymethane co-treated with Dextran Sulfate] results in decreased expression of ACSM1 mRNA (PMID 29950665)
- Erianin inhibits the reaction [Dextran Sulfate results in decreased expression of ACSM3 protein] (PMID 32272095)
- evodiamine inhibits the reaction [Dextran Sulfate results in increased expression of ACSM3 protein] (PMID 35362542)
- [titanium dioxide co-treated with Azoxymethane co-treated with Dextran Sulfate] results in increased expression of ACSS1 mRNA (PMID 29950665)
- evodiamine inhibits the reaction [Dextran Sulfate results in increased expression of ACSS2 protein] (PMID 35362542)
- [titanium dioxide co-treated with Azoxymethane co-treated with Dextran Sulfate] results in increased expression of ACSS2 mRNA (PMID 29950665)
- Erianin inhibits the reaction [Dextran Sulfate results in decreased expression of ACTL6A protein] (PMID 32272095)
- [titanium dioxide co-treated with Azoxymethane co-treated with Dextran Sulfate] results in decreased expression of ACTN1 mRNA (PMID 29950665)
- [titanium dioxide co-treated with Azoxymethane co-treated with Dextran Sulfate] results in decreased expression of ACTN2 mRNA (PMID 29950665)
- [titanium dioxide co-treated with Azoxymethane co-treated with Dextran Sulfate] results in decreased expression of ACVR1 mRNA (PMID 29950665)
- [Dextran Sulfate co-treated with bisphenol A] results in decreased expression of ACY1 protein (PMID 35999755)
- Erianin inhibits the reaction [Dextran Sulfate results in increased expression of ADA protein] (PMID 32272095)
- evodiamine inhibits the reaction [Dextran Sulfate results in increased expression of ADAM10 protein] (PMID 35362542)
- ADAM17 protein affects the reaction [Dextran Sulfate results in decreased expression of SIRT1 mRNA] (PMID 24548422)
- ADAM17 protein affects the reaction [Dextran Sulfate results in decreased expression of TIMP3 mRNA] (PMID 24548422)
- ADAM17 protein affects the reaction [Dextran Sulfate results in increased expression of IFNG protein] (PMID 24548422)
- ADAM17 protein affects the reaction [Dextran Sulfate results in increased expression of IL17A protein] (PMID 24548422)
- ADAM17 protein affects the reaction [Dextran Sulfate results in increased expression of IL1B protein] (PMID 24548422)
- ADAM17 protein affects the reaction [Dextran Sulfate results in increased expression of IL6 protein] (PMID 24548422)
- ADAM17 protein affects the reaction [Dextran Sulfate results in increased expression of TNF protein] (PMID 24548422)
- ADAM17 protein affects the susceptibility to Dextran Sulfate (PMID 24548422)
- Resveratrol inhibits the reaction [Dextran Sulfate results in increased expression of ADAM17 mRNA] (PMID 24548422)
- [titanium dioxide co-treated with Azoxymethane co-treated with Dextran Sulfate] results in decreased expression of ADAMTS1 mRNA (PMID 29950665)
- [titanium dioxide co-treated with Azoxymethane co-treated with Dextran Sulfate] results in decreased expression of ADAMTS14 mRNA (PMID 29950665)
- [titanium dioxide co-treated with Azoxymethane co-treated with Dextran Sulfate] results in decreased expression of ADAMTS2 mRNA (PMID 29950665)
- [titanium dioxide co-treated with Azoxymethane co-treated with Dextran Sulfate] results in decreased expression of ADAMTS4 mRNA (PMID 29950665)
- [titanium dioxide co-treated with Azoxymethane co-treated with Dextran Sulfate] results in decreased expression of ADAMTS5 mRNA (PMID 29950665)
- [titanium dioxide co-treated with Azoxymethane co-treated with Dextran Sulfate] results in decreased expression of ADCY2 mRNA (PMID 29950665)
- [titanium dioxide co-treated with Azoxymethane co-treated with Dextran Sulfate] results in decreased expression of ADCY4 mRNA (PMID 29950665)
- [titanium dioxide co-treated with Azoxymethane co-treated with Dextran Sulfate] results in increased expression of ADCY6 mRNA (PMID 29950665)
- [titanium dioxide co-treated with Azoxymethane co-treated with Dextran Sulfate] results in decreased expression of ADCY7 mRNA (PMID 29950665)
- [titanium dioxide co-treated with Azoxymethane co-treated with Dextran Sulfate] results in decreased expression of ADCYAP1 mRNA (PMID 29950665)
- [titanium dioxide co-treated with Azoxymethane co-treated with Dextran Sulfate] results in increased expression of ADCYAP1R1 mRNA (PMID 29950665)
- [titanium dioxide co-treated with Azoxymethane co-treated with Dextran Sulfate] results in decreased expression of ADGRA2 mRNA (PMID 29950665)
- [titanium dioxide co-treated with Azoxymethane co-treated with Dextran Sulfate] results in increased expression of ADGRB1 mRNA (PMID 29950665)
- flavokawain B inhibits the reaction [Dextran Sulfate results in increased expression of ADGRE1 protein] (PMID 38583725)
- [titanium dioxide co-treated with Azoxymethane co-treated with Dextran Sulfate] results in decreased expression of ADGRE5 mRNA (PMID 29950665)
- [titanium dioxide co-treated with Azoxymethane co-treated with Dextran Sulfate] results in decreased expression of ADGRF1 mRNA (PMID 29950665)
- [titanium dioxide co-treated with Azoxymethane co-treated with Dextran Sulfate] results in decreased expression of ADGRF5 mRNA (PMID 29950665)
- [titanium dioxide co-treated with Azoxymethane co-treated with Dextran Sulfate] results in decreased expression of ADH1 mRNA (PMID 29950665)
- [titanium dioxide co-treated with Azoxymethane co-treated with Dextran Sulfate] results in increased expression of ADH5 mRNA (PMID 29950665)
- [titanium dioxide co-treated with Azoxymethane co-treated with Dextran Sulfate] results in decreased expression of ADM mRNA (PMID 29950665)
- [titanium dioxide co-treated with Azoxymethane co-treated with Dextran Sulfate] results in decreased expression of ADORA2A mRNA (PMID 29950665)
- [titanium dioxide co-treated with Azoxymethane co-treated with Dextran Sulfate] affects the expression of ADORA2B mRNA (PMID 29950665)
- [titanium dioxide co-treated with Azoxymethane co-treated with Dextran Sulfate] results in decreased expression of ADORA3 mRNA (PMID 29950665)
- [titanium dioxide co-treated with Azoxymethane co-treated with Dextran Sulfate] results in increased expression of ADRA2A mRNA (PMID 29950665)
- [Benzo(a)pyrene co-treated with Dextran Sulfate] results in increased expression of ADRB2 mRNA (PMID 26271895)
- [titanium dioxide co-treated with Azoxymethane co-treated with Dextran Sulfate] results in decreased expression of ADRB2 mRNA (PMID 29950665)
- [titanium dioxide co-treated with Azoxymethane co-treated with Dextran Sulfate] results in decreased expression of AGT mRNA (PMID 29950665)
- AHR gene mutant form promotes the reaction [Dextran Sulfate results in increased expression of CXCL1 mRNA] (PMID 36519841)
- AHR gene mutant form promotes the reaction [Dextran Sulfate results in increased expression of CXCL2 mRNA] (PMID 36519841)
- AHR gene mutant form promotes the reaction [Dextran Sulfate results in increased expression of IL17A mRNA] (PMID 36519841)
- AHR gene mutant form promotes the reaction [Dextran Sulfate results in increased expression of IL1B mRNA] (PMID 36519841)
- AHR gene mutant form promotes the reaction [Dextran Sulfate results in increased expression of IL6 mRNA] (PMID 36519841)
- AHR gene mutant form promotes the reaction [Dextran Sulfate results in increased expression of LCN2 mRNA] (PMID 36519841)
- AHR gene mutant form promotes the reaction [Dextran Sulfate results in increased expression of PTGS2 mRNA] (PMID 36519841)
- AHR gene mutant form results in increased susceptibility to Dextran Sulfate (PMID 36519841)
- evodiamine inhibits the reaction [Dextran Sulfate results in decreased expression of AIP protein] (PMID 35362542)
- [Dextran Sulfate co-treated with bisphenol A] results in increased expression of AK1 protein (PMID 35999755)
- evodiamine inhibits the reaction [Dextran Sulfate results in decreased expression of AKAP12 protein] (PMID 35362542)
- [titanium dioxide co-treated with Azoxymethane co-treated with Dextran Sulfate] results in decreased expression of AKAP12 mRNA (PMID 29950665)
- [titanium dioxide co-treated with Azoxymethane co-treated with Dextran Sulfate] results in decreased expression of AKAP5 mRNA (PMID 29950665)
- evodiamine inhibits the reaction [Dextran Sulfate results in increased expression of AKAP8 protein] (PMID 35362542)
- [titanium dioxide co-treated with Azoxymethane co-treated with Dextran Sulfate] results in decreased expression of AKR1B1 mRNA (PMID 29950665)
- [titanium dioxide co-treated with Azoxymethane co-treated with Dextran Sulfate] results in increased expression of AKR1C12 mRNA (PMID 29950665)
- [titanium dioxide co-treated with Azoxymethane co-treated with Dextran Sulfate] results in increased expression of AKR1C13 mRNA (PMID 29950665)
- [titanium dioxide co-treated with Azoxymethane co-treated with Dextran Sulfate] results in increased expression of AKR1C14 mRNA (PMID 29950665)
- [titanium dioxide co-treated with Azoxymethane co-treated with Dextran Sulfate] results in increased expression of AKR1C18 mRNA (PMID 29950665)
- [titanium dioxide co-treated with Azoxymethane co-treated with Dextran Sulfate] results in increased expression of AKR1C19 mRNA (PMID 29950665)
- [APC protein affects the susceptibility to Dextran Sulfate] which results in increased phosphorylation of AKT1 protein (PMID 26262998)
- resorcinol inhibits the reaction [[APC protein affects the susceptibility to Dextran Sulfate] which results in increased phosphorylation of AKT1 protein] (PMID 26262998)
- [Dextran Sulfate co-treated with bisphenol A] results in decreased expression of ALB protein (PMID 35999755)
- [titanium dioxide co-treated with Azoxymethane co-treated with Dextran Sulfate] results in decreased expression of ALB mRNA (PMID 29950665)
- [titanium dioxide co-treated with Azoxymethane co-treated with Dextran Sulfate] results in increased expression of ALDH1A1 mRNA (PMID 29950665)
- [titanium dioxide co-treated with Azoxymethane co-treated with Dextran Sulfate] results in increased expression of ALDH1A7 mRNA (PMID 29950665)
- [titanium dioxide co-treated with Azoxymethane co-treated with Dextran Sulfate] results in increased expression of ALDH1B1 mRNA (PMID 29950665)
- [titanium dioxide co-treated with Azoxymethane co-treated with Dextran Sulfate] results in increased expression of ALDH2 mRNA (PMID 29950665)
- [titanium dioxide co-treated with Azoxymethane co-treated with Dextran Sulfate] results in increased expression of ALDH3A2 mRNA (PMID 29950665)
- Erianin inhibits the reaction [Dextran Sulfate results in increased expression of ALDH7A1 protein] (PMID 32272095)
- evodiamine inhibits the reaction [Dextran Sulfate results in increased expression of ALDOC protein] (PMID 35362542)
- [titanium dioxide co-treated with Azoxymethane co-treated with Dextran Sulfate] results in decreased expression of ALOX12B mRNA (PMID 29950665)
- [titanium dioxide co-treated with Azoxymethane co-treated with Dextran Sulfate] results in decreased expression of ALOX5 mRNA (PMID 29950665)
- [titanium dioxide co-treated with Azoxymethane co-treated with Dextran Sulfate] results in decreased expression of ALOX5AP mRNA (PMID 29950665)
- [titanium dioxide co-treated with Azoxymethane co-treated with Dextran Sulfate] results in decreased expression of ALPL mRNA (PMID 29950665)
- evodiamine inhibits the reaction [Dextran Sulfate results in increased expression of AMPD3 protein] (PMID 35362542)
- [titanium dioxide co-treated with Azoxymethane co-treated with Dextran Sulfate] results in decreased expression of ANGPT4 mRNA (PMID 29950665)
